Causal activity model. Organism: Mus musculus.

1. activity of Lrrc25 [mutant phenotype: PMID 30340835]
   is causally upstream of or within inflammatory response [mutant phenotype: PMID 30340835]

2. activity of Lrrc25 [mutant phenotype: PMID 30340835]
   is causally upstream of or within heart development [mutant phenotype: PMID 30340835]

3. activity of Lrrc25 [mutant phenotype: PMID 30340835]
   is causally upstream of or within response to transforming growth factor beta [mutant phenotype: PMID 30340835]

4. activity of Lrrc25 [mutant phenotype: PMID 30340835]
   is causally upstream of or within connective tissue replacement involved in inflammatory response wound healing [mutant phenotype: PMID 30340835]

5. activity of Lrrc25 [mutant phenotype: PMID 30340835]
   is causally upstream of or within response to angiotensin [mutant phenotype: PMID 30340835]

6. activity of Lrrc25 [mutant phenotype: PMID 30340835]
   is causally upstream of or within response to hydrostatic pressure [mutant phenotype: PMID 30340835]

7. activity of Lrrc25 [mutant phenotype: PMID 30340835]
   is causally upstream of or within gene expression [mutant phenotype: PMID 30340835]

8. activity of Lrrc25 [mutant phenotype: PMID 30340835]
   is causally upstream of or within canonical NF-kappaB signal transduction [mutant phenotype: PMID 30340835]

Gene products: Lrrc25

Model: Lrrc25 mouse PMID:30340835